MNXR200246: reaction in the MetaNetX namespace

Reaction: hydrogencarbonate (MNXM1094693) + S-adenosyl-L-methionine (MNXM1363767) = S-adenosyl-L-homocysteine (MNXM1102167) + methyl carbonate (MNXM570895)
Mass and charge balanced.
Compounds:
- hydrogencarbonate (MNXM1094693; chebi:17544), CHO3, charge -1, SMILES [H]OC(=O)[O-]
- S-adenosyl-L-methionine (MNXM1363767; chebi:59789), C15H23N6O5S, charge 1, SMILES C[S+](CC[C@H]([NH3+])C(=O)[O-])C[C@H]1O[C@@H](N2C=NC3=C2N=CN=C3N)[C@H](O)[C@@H]1O
- S-adenosyl-L-homocysteine (MNXM1102167; chebi:57856), C14H20N6O5S, charge 0, SMILES NC1=NC=NC2=C1N=CN2[C@@H]1O[C@H](CSCC[C@H]([NH3+])C(=O)[O-])[C@@H](O)[C@H]1O
- methyl carbonate (MNXM570895; metacycM:CPD-26309), C2H4O3, charge 0, SMILES COC(=O)O
EC numbers: 2.1.1

The same reaction in each source database:
- MetaCyc RXN-23740: S-adenosyl-L-methionine + hydrogen carbonate => methyl carbonate + S-adenosyl-L-homocysteine
